# Diterpenoid SP-II
KEGG compound C09087

Properties:
Formula: C20H32O4
Exact mass: 336.2301
Mol weight: 336.46

Classification:
Phytochemical compounds > Terpenoids > Diterpenoids (C20) > Tiglianes

Cross-references:
CAS: 3301-61-9
PubChem: 11279
ChEBI: 4661
KNApSAcK: C00003423
J-GLOBAL: J148.800G
